An enzyme

Reaction
* N-benzylformamide + H2O = formate + benzylamine

Reactions in KEGG
* N-Benzylformamide + H2O <=> Formate + Benzylamine (R07303)

Substrates
* N-benzylformamide; H2O

Products
* formate; benzylamine

This enzyme is N-substituted formamide deformylase.
EC 3.5.1.91
Class: Hydrolases > Acting on carbon-nitrogen bonds, other than peptide bonds > In linear amides
Systematic name: N-benzylformamide amidohydrolase
Also called: NfdA

Comment
* Zinc is a cofactor. While N-benzylformamide is the best substrate, the enzyme from Arthrobacter pascens can also act on the N-substituted formamides N-butylformamide, N-allylformamide, N-[2-(cyclohex-1-enyl)ethyl]formamide and N-(1-phenylethyl)formamide, but much more slowly. Amides of other acids do not act as substrates.

Orthologs
* N-substituted formamide deformylase (nfdA, K07047)

History
* EC 3.5.1.91 created 2005

References
* Fukatsu H et al. Amine-synthesizing enzyme N-substituted formamide deformylase: screening, purification, characterization, and gene cloning. Proc Natl Acad Sci U S A 101:13726-31 (2004) PMID:15358859
